FECH: pathway-derived functional interactions
Reactome functional interaction network. Organism: Homo sapiens.

FECH is acted on by [expression control] GATA1.
FECH is functionally linked, without direction, to [same complex, shared input] CLPP, CLPX, LONP1.